Possible Homo sapiens genes, matched automatically to the figure's text: CD8A, CD8B, VV, IL15RA, IL15, CD4, ERVK-8, ERVK-10, ERVK-9, ERVK-21, ERVK-18, ERVK-25, ERVK-24, ERVK-19

Caption: Figure
Paper: Oncolytic therapy with recombinant vaccinia viruses targeting the interleukin-15 pathway elicits a synergistic response. Yasmin Shakiba, et al. Mol Ther Oncolytics. 2023 Jun 15;29:158-168. PMC10300409, GA1
Pathway figure: Oncolytic therapy with recombinant vaccinia viruses targeting the interleukin-15 pathway elicits a synergistic response
